MFS transporter, LAT3 family, solute carrier family 43, member 1
KEGG ortholog K08228
Symbol: SLC43A1

Functional classification
  KEGG Orthology (KO) > Brite Hierarchies > Protein families: signaling and cellular processes > Transporters
  Transporters > Solute carrier family (SLC) > SLC43: Na+-independent, system-L-like amino acid transporter
  Transporters > Major facilitator superfamily (MFS) > Organic acid transporters > L-Amino acid transporter-3 (LAT3) family (SLC43 family)

Genes in model organisms
  Homo sapiens (human): SLC43A1
  Mus musculus (house mouse): Slc43a1
  Rattus norvegicus (rat): Slc43a1
  Danio rerio (zebrafish): slc43a1b, slc43a1a

Cross-references
  TC: 2.A.1.44

References
  Babu E et al. Identification of a novel system L amino acid transporter structurally distinct from heterodimeric amino acid transporters. J Biol Chem 278:43838-45 (2003) doi:10.1074/jbc.M305221200
